DTMP biosynthesis via salvage pathway in Klebsiella variicola (strain 342) (Klebsiella pneumoniae)

Class: Pyrimidine metabolism

Sub-pathway: dTMP from thymine
Step 1 of 2: Thymidine phosphorylase, gene deoA (KPK_4776), UniProt B5Y276, EC 2.4.2.4
  thymidine + phosphate = 2-deoxy-alpha-D-ribose 1-phosphate + thymine [RHEA:16037]
  Evidence for the pathway: by sequence model
